polyol lipids biosynthetic gene cluster (FunBGCs FBGC00780)

Organism: Beauveria bassiana ARSEF 2860

Genes, in cluster order
- basA (BBA_01010; XP_008594329.1): polyketide synthase BasA
- basB (BBA_01011; XP_008594330.1): hydrolase BasB

References: PMID 39883118